S 9795
Canis lupus familiaris, Comparative Toxicogenomics Database, MeSH C055633

Effects on cell and tissue processes:
- S 9795 results in increased regulation of blood pressure, in Arteries (PMID 3233049)
- S 9795 results in decreased regulation of heart rate, in Heart (PMID 3233049)
